Caption: A hypothetical extracellular ATP (eATP) signal pathway leading to hypocrellin A (HA) biosynthesis in co-culture of Shiraia sp. S9 and Pseudomonas fulva SB1 (ROS, reactive oxygen species; NOX, NADPH oxidase)
Paper: The signaling role of extracellular ATP in co-culture of Shiraia sp. S9 and Pseudomonas fulva SB1 for enhancing hypocrellin A production. Xin Ping Li, et al. Microb Cell Fact. 2021;20:144. PMC8305905, F11
Pathway figure: Signaling role of extracellular ATP in co-culture of Shiraia sp. S9 and Pseudomonas fulva SB1 for enhancing hypocrellin A production
